Automatic matches of the figure's words to Homo sapiens gene names (unchecked): NLK, CER1, CTNNB1, APC, SMAD4, SMAD3, BAMBI, SOST, ING4, SKP1, ROCK2, DAAM1, RHOA

Caption: Map of the Wnt signaling pathway, which includes at least three Wnt signaling pathways, namely the canonical pathway, the planar cell polarity pathway and the Wnt/Ca2+pathway.
Paper: Recombinant ING4 suppresses the migration of SW579 thyroid cancer cells via epithelial to mesenchymal transition. CHUAN-JIANG WANG, et al. Exp Ther Med. 2015 Aug;10(2):603-607. PMC4509139, F3
Pathway figure: Map of the Wnt signaling pathway, which includes at least three Wnt signaling pathways, namely the canonical pathway, the planar cell polarity pathway and the Wnt/Ca2+pathway
